choline biosynthesis II (MetaCyc pathway; reactions matched in BKMS-react)

-  (EC 2.1.1): S-adenosyl-L-methionine + ethanolamine = H+ + N-monomethylethanolamine + S-adenosyl-L-homocysteine
   note: natural substrates
   ids: MetaCyc RXN-5761
-  (EC 2.1.1): S-adenosyl-L-methionine + N-monomethylethanolamine = H+ + N-dimethylethanolamine + S-adenosyl-L-homocysteine
   note: natural substrates
   ids: MetaCyc RXN-5762
-  (EC 2.1.1): S-adenosyl-L-methionine + N-dimethylethanolamine = H+ + choline + S-adenosyl-L-homocysteine
   note: natural substrates
   ids: MetaCyc RXN-5763
Gene names in square brackets are Swiss-Prot proteins with that EC number.